KEGG B cell signaling pathway tuned in CD19 B cells and CD4 T cells
CyKEGGParser: tailoring KEGG pathways to fit into systems biology analysis workflows. Lilit Nersisyan, et al. F1000Res. 2014;3:145. PMC4215754, F3

Tuning was performed with 25 percentile threshold of gene expression values for each tissue. Highlighted in yellow are the nodes (“LYN” and “CD19”) not present in the pathway tuned in CD4 T cells.

Candidate Homo sapiens genes, from OCR of the figure and alias matching: CD22, CD72, SYK, CD79A, LYN, RAC1, BLNK, BTK, PLCG2, GRB2, SOS1, HRAS, RAF1, MAPK1, FOS, PRKCB, CARD11, BCL10, CHUK, NFKB1, CD19, AKT3, CR2, VAV3, GSK3B
